Curated chemical-gene interactions, Comparative Toxicogenomics Database
Organism: Homo sapiens

The compound results in increased expression of mRNA:
- BAX, CASP3, CASP9, FADD, FAS, TP53 (PMID 22847135)
- BMP4, CCND1, CTNNB1, RUNX2 (PMID 24915843)
- BGLAP, SPP1 (PMID 18495116)
- CDKN1A (PMID 18296682)
- MIR126 (PMID 24975661)

The compound results in increased expression of protein:
- APAF1, ATF6, BAX, BID, CASP12, CYCS, DDIT3, ENDOG, ERN1, HSPA5 (PMID 39056589)
- BGLAP, SPP1 (PMID 18495116)
- CDKN1A (PMID 18296682)

The compound results in decreased expression of protein:
- CCND1, CCNE1 (PMID 18296682)
- CDK2 (PMID 39056589)
- VCAM1 (PMID 24975661)

The compound results in decreased activity of protein:
- CYP1A1, CYP1A2 (PMID 21053930)
- CYP3A4 (PMID 16013069)
- DHFR (PMID 25418905)

The compound results in increased phosphorylation of protein:
- MAPK1, MAPK3, RAF1 (PMID 18296682)

The compound results in increased cleavage of protein:
- CASP9, PARP1 (PMID 39056589)

The compound results in decreased phosphorylation of protein:
- MAPK1, MAPK3 (PMID 26721195)

The compound results in increased activity of protein:
- HRAS (PMID 18296682)

The compound results in decreased expression of mRNA:
- VCAM1 (PMID 24975661)

Interactions in context:
- the compound promotes the reaction [Elacridar inhibits the reaction [ABCB1 protein results in decreased uptake of Rhodamine 123]] (PMID 34217736)
- the compound inhibits the reaction [AGT protein results in increased expression of CYP11B2 mRNA] (PMID 22798349)
- the compound inhibits the reaction [AGT protein results in increased secretion of Aldosterone] (PMID 22798349)
- Acetylcysteine inhibits the reaction [the compound results in decreased expression of APAF1 protein] (PMID 39056589)
- Acetylcysteine inhibits the reaction [the compound results in increased expression of BAX protein] (PMID 39056589)
- the compound inhibits the reaction [Cadmium Chloride results in increased expression of BAX protein] (PMID 28422390)
- the compound inhibits the reaction [Cadmium Chloride results in decreased expression of BCL2 protein] (PMID 28422390)
- Acetylcysteine inhibits the reaction [the compound results in increased expression of and results in increased cleavage of CASP3 protein] (PMID 39056589)
- the compound inhibits the reaction [Cadmium Chloride results in increased cleavage of CASP3 protein] (PMID 28422390)
- the compound results in increased expression of and results in increased cleavage of CASP3 protein (PMID 39056589)
- the compound inhibits the reaction [[TNF protein co-treated with IFNG protein] results in increased expression of CCL5 protein] (PMID 21500970)
- Acetylcysteine inhibits the reaction [the compound results in decreased expression of CCND1 protein] (PMID 39056589)
- the compound inhibits the reaction [Hydrogen Peroxide results in decreased expression of CCND1 protein] (PMID 26482937)
- 2-(2-amino-3-methoxyphenyl)-4H-1-benzopyran-4-one inhibits the reaction [the compound results in increased expression of CDK2 protein] (PMID 18296682)
- Acetylcysteine inhibits the reaction [the compound results in decreased expression of CDK2 protein] (PMID 39056589)
- HRAS protein affects the reaction [the compound results in decreased expression of CDK2 protein] (PMID 18296682)
- the compound results in decreased expression of and results in decreased activity of CDK2 protein (PMID 18296682)
- 2-(2-amino-3-methoxyphenyl)-4H-1-benzopyran-4-one inhibits the reaction [the compound results in increased expression of CDK4 protein] (PMID 18296682)
- HRAS protein affects the reaction [the compound results in decreased expression of CDK4 protein] (PMID 18296682)
- the compound promotes the reaction [CDKN1A protein binds to CDK4 protein] (PMID 18296682)
- the compound results in decreased expression of and results in decreased activity of CDK4 protein (PMID 18296682)
- 2-(2-amino-3-methoxyphenyl)-4H-1-benzopyran-4-one inhibits the reaction [the compound results in increased expression of CDKN1A protein] (PMID 18296682)
- HRAS protein affects the reaction [the compound results in increased expression of CDKN1A protein] (PMID 18296682)
- RAF1 protein affects the reaction [the compound results in increased expression of CDKN1A protein] (PMID 18296682)
- the compound inhibits the reaction [Hydrogen Peroxide results in decreased expression of CTNNB1 protein] (PMID 26482937)
- the compound inhibits the reaction [TNF protein results in increased expression of CYBA mRNA] (PMID 25391245)
- the compound inhibits the reaction [TNF protein results in increased expression of CYBA protein] (PMID 25391245)
- Acetylcysteine inhibits the reaction [the compound results in decreased expression of CYCS protein] (PMID 39056589)
- the compound inhibits the reaction [Cadmium Chloride results in increased expression of CYCS protein] (PMID 28422390)
- the compound binds to and results in decreased activity of CYP1B1 protein (PMID 21053930)
- the compound inhibits the reaction [CYP2C9 protein results in increased hydroxylation of Flurbiprofen] (PMID 21053930)
- the compound inhibits the reaction [CYP3A4 protein affects the metabolism of Verapamil] (PMID 16013069)
- DKK1 protein inhibits the reaction [the compound inhibits the reaction [Hydrogen Peroxide results in decreased expression of RUNX2 mRNA]] (PMID 26482937)
- the compound inhibits the reaction [EGF protein affects the localization of RELA protein] (PMID 22766066)
- the compound inhibits the reaction [EGF protein results in increased expression of and results in increased phosphorylation of EGFR protein] (PMID 22766066)
- the compound inhibits the reaction [EGF protein results in increased expression of MUC5AC mRNA] (PMID 22766066)
- the compound inhibits the reaction [EGF protein results in increased phosphorylation of MAPK1 protein] (PMID 22766066)
- the compound inhibits the reaction [EGF protein results in increased phosphorylation of MAPK3 protein] (PMID 22766066)
- the compound inhibits the reaction [EGF protein results in increased secretion of MUC5AC protein] (PMID 22766066)
- the compound inhibits the reaction [Mercuric Chloride results in decreased activity of GSR protein] (PMID 23650045)
- HRAS protein affects the reaction [the compound results in increased phosphorylation of MAPK1 protein] (PMID 18296682)
- HRAS protein affects the reaction [the compound results in increased phosphorylation of MAPK3 protein] (PMID 18296682)
- the compound inhibits the reaction [Glucose results in increased expression of ICAM1] (PMID 22074828)
- the compound inhibits the reaction [TNF protein results in increased expression of ICAM1 mRNA] (PMID 25391245)
- the compound inhibits the reaction [TNF protein results in increased expression of ICAM1 protein] (PMID 25391245)
- the compound inhibits the reaction [[TNF protein co-treated with IFNG protein] affects the localization of RELA protein] (PMID 21500970)
- the compound inhibits the reaction [[Tetradecanoylphorbol Acetate co-treated with Calcimycin] results in increased expression of IL1B mRNA] (PMID 24131540)
- the compound inhibits the reaction [[Tetradecanoylphorbol Acetate co-treated with Calcimycin] results in increased expression of IL1B protein] (PMID 24131540)
- the compound inhibits the reaction [[Tetradecanoylphorbol Acetate co-treated with Calcimycin] results in increased expression of IL6 mRNA] (PMID 24131540)
- the compound inhibits the reaction [[Tetradecanoylphorbol Acetate co-treated with Calcimycin] results in increased expression of IL6 protein] (PMID 24131540)
- 2-(2-amino-3-methoxyphenyl)-4H-1-benzopyran-4-one inhibits the reaction [the compound results in increased phosphorylation of MAPK1 protein] (PMID 18296682)
- RAF1 protein affects the reaction [the compound results in increased phosphorylation of MAPK1 protein] (PMID 18296682)
- 2-(2-amino-3-methoxyphenyl)-4H-1-benzopyran-4-one inhibits the reaction [the compound results in increased phosphorylation of MAPK3 protein] (PMID 18296682)
- RAF1 protein affects the reaction [the compound results in increased phosphorylation of MAPK3 protein] (PMID 18296682)
- MIR126 mRNA affects the reaction [the compound results in decreased expression of VCAM1 mRNA] (PMID 24975661)
- the compound results in decreased expression of and results in decreased activity of MMP2 protein (PMID 26721195)
- the compound inhibits the reaction [Tetradecanoylphorbol Acetate results in increased expression of MMP9 mRNA] (PMID 25866363)
- the compound results in decreased expression of and results in decreased activity of MMP9 protein (PMID 26721195)
- the compound inhibits the reaction [Cadmium Chloride results in increased expression of MT3 protein] (PMID 28422390)
- the compound inhibits the reaction [TNF protein results in increased expression of NOX4 mRNA] (PMID 25391245)
- the compound inhibits the reaction [TNF protein results in increased expression of NOX4 protein] (PMID 25391245)
- the compound inhibits the reaction [Hydrogen Peroxide results in decreased expression of RUNX2 mRNA] (PMID 26482937)
- the compound inhibits the reaction [SLCO1A2 protein alternative form results in increased uptake of estrone sulfate] (PMID 25466967)
- the compound inhibits the reaction [SLCO1A2 protein results in increased transport of estrone sulfate] (PMID 25466967)
- the compound inhibits the reaction [SLCO1A2 protein results in increased uptake of Quercetin] (PMID 24947867)
- the compound inhibits the reaction [SLCO1A2 protein results in increased uptake of Quinine] (PMID 27504015)
- the compound inhibits the reaction [SLCO1B1 protein results in increased import of Sulfobromophthalein] (PMID 22394605)
- the compound inhibits the reaction [SLCO1B3 protein results in increased import of Sulfobromophthalein] (PMID 22394605)
- the compound inhibits the reaction [SLCO1B3 protein results in increased uptake of Hydroxyurea] (PMID 21256917)
- the compound inhibits the reaction [Hydrogen Peroxide results in decreased expression of SP7 mRNA] (PMID 26482937)
- the compound inhibits the reaction [[Tetradecanoylphorbol Acetate co-treated with Calcimycin] results in increased expression of TNF mRNA] (PMID 24131540)
- the compound inhibits the reaction [[Tetradecanoylphorbol Acetate co-treated with Calcimycin] results in increased expression of TNF protein] (PMID 24131540)
- the compound inhibits the reaction [TNF protein results in increased expression of VCAM1 mRNA] (PMID 25391245)
- the compound inhibits the reaction [TNF protein results in increased expression of VCAM1 protein] (PMID 25391245)
- the compound inhibits the reaction [[Tetradecanoylphorbol Acetate co-treated with Calcimycin] results in increased expression of TSLP mRNA] (PMID 24131540)
- the compound inhibits the reaction [[Tetradecanoylphorbol Acetate co-treated with Calcimycin] results in increased expression of TSLP protein] (PMID 24131540)

Effects on cell and tissue processes:
- DKK1 protein inhibits the reaction [the compound inhibits the reaction [Hydrogen Peroxide results in decreased alkaline phosphatase activity]], in Adipose Tissue, Mesenchymal Stem Cells (PMID 26482937)
- the compound inhibits the reaction [Hydrogen Peroxide results in decreased alkaline phosphatase activity], in Adipose Tissue, Mesenchymal Stem Cells (PMID 26482937)
- the compound results in increased alkaline phosphatase activity, in Fetus, Osteoblasts, Cell Line, Transformed (PMID 18495116)
- the compound inhibits the reaction [Etoposide results in increased apoptotic process], in Fetus, Osteoblasts, Cell Line, Transformed (PMID 18495116)
- the compound inhibits the reaction [TNF protein results in increased apoptotic process], in Fetus, Osteoblasts, Cell Line, Transformed (PMID 18495116)
- the compound results in increased bleb assembly, in Epithelial Cells, Cell Line, Tumor (PMID 39056589)
- the compound inhibits the reaction [Hydrogen Peroxide results in increased cell death], in Adipose Tissue, Mesenchymal Stem Cells (PMID 26482937)
- MIR126 mRNA affects the reaction [the compound results in decreased cell migration], in Chondrocytes, Cell Line, Tumor (PMID 24975661)
- the compound inhibits the reaction [Tetradecanoylphorbol Acetate results in increased cell migration], in Liver, Cell Line, Tumor (PMID 25866363)
- the compound results in decreased cell migration, in Chondrocytes, Cell Line, Tumor (PMID 24975661)
- 2-(2-amino-3-methoxyphenyl)-4H-1-benzopyran-4-one inhibits the reaction [the compound results in decreased cell population proliferation], in Urinary Bladder, Cell Line, Tumor (PMID 18296682)
- HRAS protein affects the reaction [the compound results in decreased cell population proliferation], in Urinary Bladder, Cell Line, Tumor (PMID 18296682)
- the compound results in decreased cell population proliferation, in Urinary Bladder, Cell Line, Tumor (PMID 18296682)
- the compound results in increased cell population proliferation, in Amniotic Fluid, Stem Cells, Cells, Cultured (PMID 24915843)
- the compound results in increased cell population proliferation, in Tooth, Connective Tissue, Cells, Cultured (PMID 22241300)
- the compound results in increased cell population proliferation, in Fetus, Osteoblasts, Cell Line, Transformed (PMID 18495116)
- RAF1 protein affects the reaction [the compound results in decreased cell population proliferation], in Urinary Bladder, Cell Line, Tumor (PMID 18296682)
- the compound inhibits the reaction [Cadmium Chloride results in decreased cell redox homeostasis], in Hep G2 Cells (PMID 28422390)
- the compound affects cellular calcium ion homeostasis, in Epithelial Cells, Cell Line, Tumor, Mitochondria (PMID 39056589)
- [the compound affects cellular calcium ion homeostasis] which results in increased abundance of Calcium, in Epithelial Cells, Cell Line, Tumor, Mitochondria (PMID 39056589)
- Acetylcysteine inhibits the reaction [the compound results in decreased cellular metabolic process], in Epithelial Cells, Cell Line, Tumor (PMID 39056589)
- the compound results in decreased cellular metabolic process, in Epithelial Cells, Cell Line, Tumor (PMID 39056589)
- the compound inhibits the reaction [[Fatty Acids, Nonesterified affects cellular triglyceride homeostasis] which results in increased abundance of Triglycerides], in Hep G2 Cells (PMID 28554169)
- the compound inhibits the reaction [Hydrogen Peroxide results in increased detection of oxidative stress], in Adipose Tissue, Mesenchymal Stem Cells (PMID 26482937)
- the compound results in increased DNA demethylation, in Prostate, Cell Line, Tumor (PMID 25499067)
- the compound results in increased DNA repair, in Prostate, Cell Line, Tumor (PMID 25499067)
- the compound results in increased epithelial cell apoptotic process, in Epithelial Cells, Cell Line, Tumor (PMID 39056589)
- the compound results in increased extrinsic apoptotic signaling pathway, in Epithelial Cells, Cell Line, Tumor (PMID 39056589)
- [the compound affects mitotic cell cycle process] which affects G0 to G1 transition, in Epithelial Cells, Cell Line, Tumor (PMID 39056589)
- [the compound affects mitotic cell cycle process] which results in decreased G2/M transition of mitotic cell cycle, in Epithelial Cells, Cell Line, Tumor (PMID 39056589)
- the compound inhibits the reaction [Cadmium Chloride results in decreased glutathione derivative biosynthetic process], in Hep G2 Cells (PMID 28422390)
- the compound affects import into cell, in MCF-7 Cells (PMID 38101600)
- the compound affects import into cell, in MDA-MB-231 Cells (PMID 38101600)
- the compound affects import into cell, in Neuroglia, Cell Line, Tumor (PMID 38101600)
- [the compound affects import into cell] which results in decreased uptake of Probenecid analog, in MDA-MB-231 Cells (PMID 38101600)
- [the compound affects import into cell] which results in increased uptake of Probenecid analog, in MCF-7 Cells (PMID 38101600)
- [the compound affects import into cell] which results in increased uptake of Probenecid analog, in Neuroglia, Cell Line, Tumor (PMID 38101600)
- the compound affects the reaction [Glucose promotes the reaction [Copper Sulfate results in increased lipid catabolic process]], in Plasma (PMID 19489629)
- the compound inhibits the reaction [Cadmium Chloride results in increased lipid oxidation], in Hep G2 Cells (PMID 28422390)
- the compound inhibits the reaction [[Cadmium Chloride results in increased lipid oxidation] which results in increased abundance of Malondialdehyde], in Hep G2 Cells (PMID 28422390)
- the compound inhibits the reaction [Mercuric Chloride results in increased lipid oxidation], in Erythrocytes (PMID 23650045)
- the compound affects the reaction [Glucose promotes the reaction [Copper Sulfate results in increased low-density lipoprotein particle remodeling]], in Plasma (PMID 19489629)
- the compound affects mitotic cell cycle process, in Epithelial Cells, Cell Line, Tumor (PMID 39056589)
- the compound results in increased necrotic cell death, in Epithelial Cells, Cell Line, Tumor (PMID 39056589)
- the compound inhibits the reaction [Cadmium Chloride results in increased negative regulation of cell population proliferation], in Hep G2 Cells (PMID 28422390)
- the compound inhibits the reaction [Cadmium Chloride results in increased negative regulation of superoxide dismutase activity], in Hep G2 Cells (PMID 28422390)
- the compound inhibits the reaction [Hydrogen Peroxide results in decreased osteoblast differentiation], in Adipose Tissue, Mesenchymal Stem Cells (PMID 26482937)
- the compound inhibits the reaction [Mercuric Chloride results in decreased positive regulation of glutathione peroxidase activity], in Erythrocytes (PMID 23650045)
- the compound inhibits the reaction [Cadmium Chloride results in decreased positive regulation of mitochondrial membrane potential], in Hep G2 Cells (PMID 28422390)
- the compound inhibits the reaction [Mercuric Chloride results in decreased positive regulation of nitric oxide biosynthetic process], in Erythrocytes (PMID 23650045)
- the compound inhibits the reaction [Cadmium Chloride results in increased positive regulation of oxidative stress-induced intrinsic apoptotic signaling pathway], in Hep G2 Cells (PMID 28422390)
- the compound inhibits the reaction [Cadmium Chloride results in increased positive regulation of reactive oxygen species biosynthetic process], in Hep G2 Cells (PMID 28422390)
- the compound inhibits the reaction [Cadmium Chloride results in increased protein oxidation], in Hep G2 Cells (PMID 28422390)
- the compound inhibits the reaction [Mercuric Chloride results in increased protein oxidation], in Erythrocytes (PMID 23650045)
- Acetylcysteine inhibits the reaction [[the compound results in increased reactive oxygen species metabolic process] which results in increased abundance of Reactive Oxygen Species], in Epithelial Cells, Cell Line, Tumor, Intracellular Space (PMID 39056589)
- the compound inhibits the reaction [TNF protein results in increased reactive oxygen species metabolic process], in Human Umbilical Vein Endothelial Cells (PMID 25391245)
- the compound results in increased reactive oxygen species metabolic process, in Prostate, Cell Line, Tumor (PMID 25499067)
- the compound results in increased reactive oxygen species metabolic process, in Epithelial Cells, Cell Line, Tumor, Intracellular Space (PMID 39056589)
- [the compound results in increased reactive oxygen species metabolic process] which results in increased abundance of Reactive Oxygen Species, in Epithelial Cells, Cell Line, Tumor, Intracellular Space (PMID 39056589)
- the compound affects regulation of cell size, in Epithelial Cells, Cell Line, Tumor (PMID 39056589)
- the compound affects regulation of mitochondrial membrane potential, in Epithelial Cells, Cell Line, Tumor, Mitochondria (PMID 39056589)
- the compound results in increased superoxide anion generation, in Prostate, Cell Line, Tumor (PMID 25499067)
- the compound affects the reaction [[Copper Sulfate co-treated with Glucose] results in increased vitamin E metabolic process], in Plasma (PMID 19489629)
- the compound results in decreased wound healing, in Chondrocytes, Cell Line, Tumor (PMID 24975661)
- the compound results in decreased wound healing, spreading of cells, in Brain, Cell Line, Tumor (PMID 26721195)

Compound: naringin (MeSH C005274)
